Curated chemical-gene interactions, Comparative Toxicogenomics Database
Organism: Gallus gallus

The compound results in increased expression of mRNA:
- CYP1A1, CYP2C23A (PMID 16714371)

The compound results in increased expression of protein:
- CYP1A1 (PMID 16714371)

Compound: Thiabendazole (MeSH D013827)
